Reaction: 1-octadec-9-enoyl-sn-glycerol 3-phosphate (MNXM145555) + Triacylglycerol (18:1(9Z)/18:1(9Z)/18:1(11Z)) (MNXM728172) = 1,2-Diacyl-sn-glycerol (1,2-di-(9Z)-octadecenoyl, 18:1(9Z)/18:1(9Z)) (MNXM145565) + 1-(9Z)-octadecenoyl,2-(11Z)-octadecenoyl-sn-glycerol 3-phosphate (MNXM145697)
Not balanced or not checked.

The same reaction in each source database:
- ModelSEED: 1,2-Diacyl-sn-glycerol (1,2-di-(9Z)-octadecenoyl, 18:1(9Z)/18:1(9Z)) + 1-(9Z)-octadecenoyl,2-(11Z)-octadecenoyl-sn-glycerol 3-phosphate = 1-octadec-9-enoyl-sn-glycerol 3-phosphate + Triacylglycerol (18:1(9Z)/18:1(9Z)/18:1(11Z))

Names: phospholipid: diacylglycerol acyltransferase (18:1(11Z)); R_PLDAGAT1819Z1819Z18111Z3

Source identifiers: ModelSEED rxn35079
MetaNetX MNXR180834
